A2M (Homo sapiens): relations recorded in Comparative Toxicogenomics Database
Pathway Commons computed the links between genes from records about chemicals. Many just mean that two genes share a chemical or a treatment in the cited papers.

A2M catalyses a step that follows the step catalysed by CTSLP8 [PMID 25720493, 34510316]; DEK [PMID 25720493, 28558019]; G3BP1 [PMID 25720493, 35945655]; NR1I3 [PMID 25720493, 32428594]; PKM [PMID 22574221, 25720493]; YWHAZ [PMID 25720493, 35945655].
A2M changes the state of APP [PMID 17405930, 25720493]; BID [PMID 23041229, 25720493]; CASP3 [PMID 15369734, 20138251, 20593179, 23041229, 25720493, 27262837 and 1 more]; CASP9 [PMID 23041229, 25720493, 27262837]; CNR1 [PMID 27262837, 29294249]; ERBB2 [PMID 18655187, 25720493]; HSP90AA1 [PMID 18655187, 25720493]; HTR2A [PMID 27262837, 29294249]; IFNG [PMID 12127238, 19167098, 27262837]; INS [PMID 20937162, 27262837]; LRP1 [PMID 27262837]; PARP1 [PMID 15369734, 25246272, 25720493, 27262837, 29698619]; PTK2 [PMID 17935960, 20138251, 25720493, 27262837]; SREBF1; TNF [PMID 12127238, 27262837]; TSHB [PMID 14759065, 27262837]; TSHR [PMID 14759065, 27262837].
A2M has its expression controlled by BMP4 [PMID 34480604]; EGF [PMID 34480604]; FGF1 [PMID 34480604]; FGF2 [PMID 34480604]; FGF9 [PMID 34480604]; HGF [PMID 34480604]; INHBA [PMID 34480604]; INS [PMID 28628672]; NOG [PMID 27188386]; WNT3A [PMID 34480604].
A2M has its state changed by ABCB1 [PMID 23896426, 25728017]; ABCG2 [PMID 23896426, 37660740]; ALAD [PMID 16341691, 19515364, 20510440, 23896426, 30025905, 30081045]; ALDH2 [PMID 23896426, 28212632]; ATOX1 [PMID 23896426, 32278528]; ATP7A [PMID 11350187, 14985339, 15467011, 15923132, 21336677, 23345593 and 5 more]; ATP7B [PMID 16549536, 23896426, 24368744, 24522273, 32278528]; BACH1 [PMID 23896426, 36096218]; CA1 [PMID 23720494, 23896426]; CLDN3 [PMID 23053666, 23896426]; CLDN4 [PMID 23053666, 23896426]; EGF [PMID 1502195, 23896426]; ESR1 [PMID 23896426, 31689473]; GCLC [PMID 23896426]; GCLM [PMID 23896426, 25728017]; GSTT1 [PMID 23896426, 25728017]; HECTD4 [PMID 23896426, 28212632]; HSPA1B [PMID 16513158, 23896426]; IFNA1 [PMID 16005709, 23896426]; IFNA13 [PMID 16005709, 23896426]; IFNG [PMID 19306086, 23896426]; IL1A [PMID 1502195, 9278552, 23896426]; IL1B [PMID 1502195, 23896426]; IL6 [PMID 16513158, 20471814, 21333594, 23896426]; LEP [PMID 10965932, 23896426].
A2M has its state changed by MCOLN1 [PMID 20864526, 23896426]; MIR182 [PMID 22045813, 23896426]; MIR183 [PMID 22045813, 23896426]; MIR96 [PMID 22045813, 23896426]; MT1A [PMID 22995156, 23896426]; MT2A [PMID 20303360, 21328412, 22005883, 23896426]; MTHFR [PMID 23896426, 24583748]; MYL2 [PMID 23896426, 28212632]; NBDY [PMID 23720494, 23896426]; NGB [PMID 19154338, 23896426]; PPCDC [PMID 23720494, 23896426]; PSEN1 [PMID 21239495, 23896426]; SCO1 [PMID 21563821, 23896426]; SCO2 [PMID 21563821, 23345593, 23896426]; SELENBP1 [PMID 23720494, 23896426]; SLC11A2 [PMID 12388109, 19306086, 22562489, 23896426, 25483413, 28904291]; SLC30A1 [PMID 18615482, 23896426]; SLC30A2 [PMID 17065149, 17126599, 17349999, 19494234, 19496757, 23896426]; SLC30A3 [PMID 17349999, 23896426]; SLC30A5 [PMID 17234632, 23896426]; SLC30A8 [PMID 16984975, 23896426]; SLC31A1 [PMID 16773208, 23896426, 25594011, 32278528]; SLC31A2 [PMID 23896426, 24522273]; SLC39A1 [PMID 11301334, 12888280, 14525987, 15322118, 17126599, 23896426 and 1 more]; SLC39A14 [PMID 23896426, 28904291].
A2M has its state changed by SLC39A4 [PMID 12801924, 14709598, 15322118, 17126599, 17202136, 23896426]; SLC39A6 [PMID 12839489, 17126599, 18272141, 23896426]; SLC39A8 [PMID 18390834, 22345571, 23896426, 26102734, 34822840]; SLC47A1 [PMID 23896426, 27871888]; SLC47A2 [PMID 23896426, 27871888]; SLC4A7 [PMID 17687451, 23896426]; SLC8A1 [PMID 10329968, 23896426]; SMIM1 [PMID 23720494, 23896426]; STIM1 [PMID 23896426, 24953315]; TNF [PMID 7532385, 16513158, 19306086, 22345571, 23896426]; TRPC1 [PMID 23896426, 24953315]; TRPM7 [PMID 23896426, 30770447, 32080757]; TRPV5 [PMID 23896426, 23968883]; TRPV6 [PMID 21146870, 23896426, 23968883]; VDR [PMID 19515364, 20692022, 23433214, 23896426].
A2M is affected by 1-methylphenanthrene [PMID 17690111]; 3-isobutyl-1-methyl-7H-xanthine [PMID 28628672]; 4,4'-sulfonyldiphenol [PMID 28628672]; Aminocaproic Acid [PMID 11304663]; Arsenic Trioxide [PMID 30093655]; CHIR 99021 [PMID 34480604]; Copper; Dasatinib [PMID 20579391]; L-ascorbic acid [PMID 34480604]; L-ascorbic acid 2-phosphate [PMID 34480604]; Mercury [PMID 17547211]; N(alpha)-methyl-L-tryptophan [PMID 31054353]; N-nitrosodimethylamine [PMID 17547211]; Selenium [PMID 18997278, 21144892]; T-2 toxin [PMID 21144892]; XAV939 [PMID 34480604]; Zinc deficiency; aflatoxin B1 [PMID 19770486, 27153756]; all-trans-retinoic acid [PMID 30093655]; antimony(0) [PMID 17547211]; arotinoid acid [PMID 34480604]; benzo[a]pyrene [PMID 17690111, 22316170, 27901495]; bis(2-ethylhexyl) phthalate [PMID 31163220]; bisphenol A [PMID 25181051, 28628672, 30903817, 32145629]; cadmium atom [PMID 36602393].
A2M is affected by cisplatin; copper(II) sulfate [PMID 19549813]; cortisol [PMID 34480604]; cyclosporin A [PMID 19770486, 20106945, 25562108, 27989131]; dexamethasone [PMID 25047013, 28628672]; dibenz[a,h]anthracene [PMID 17690111]; dibenzo[a,l]pyrene [PMID 17690111]; dipotassium bis[mu-tartrato(4-)]diantimonate(2-) trihydrate [PMID 17547211]; diuron [PMID 35967413]; dorsomorphin [PMID 27188386]; doxorubicin [PMID 29803840]; fluoranthene [PMID 17690111]; gemcitabine [PMID 20531411]; glycidyl methacrylate [PMID 36641056]; indometacin [PMID 28628672]; isotretinoin [PMID 20436886]; lead(0); menadione [PMID 20044591]; mercury dichloride [PMID 27188386]; nickel atom; obeticholic acid [PMID 27939613]; ochratoxin A [PMID 30008028]; olanzapine [PMID 25821032]; ouabain [PMID 17268060]; perfluorobutyric acid [PMID 36251517].
A2M is affected by perfluorooctanoic acid [PMID 21984479, 36251517]; phenobarbital [PMID 19159669]; phenylmercury acetate [PMID 26272509, 27188386]; potassium bromate [PMID 30008028]; prednisone [PMID 11304663]; propanal [PMID 26079696]; silicon dioxide [PMID 23806026]; sodium arsenite [PMID 29301061, 37682722]; spiro compound [PMID 25320076]; sulforaphane [PMID 31838189]; sunitinib [PMID 31533062]; trichostatin A [PMID 24935251]; triclosan [PMID 30510588]; tris(2-butoxyethyl) phosphate [PMID 29024780]; valproic acid [PMID 25979313, 28001369, 29154799, 29501571].